A lipid-related gene of Mus musculus (LIPID MAPS Proteome Database).

Similarity: Contains 1 C2 domain.
Similarity: Contains PI3K/PI4K domain.
Similarity: Contains PIK helical domain.
GO function: 1-phosphatidylinositol-3-kinase activity (IDA); 1-phosphatidylinositol-4-phosphate 3-kinase activity (IBA); ATP binding (IEA); phosphatidylinositol binding (IEA)
GO process: endocytosis (IEA); negative regulation of zinc ion transmembrane transport (IMP); phosphatidylinositol-3-phosphate biosynthetic process (IDA); phosphatidylinositol-mediated signaling (IEA)
GO component: extracellular vesicular exosome (IEA); phosphatidylinositol 3-kinase complex (IBA); plasma membrane (IBA)
Domains: Armadillo-type fold; C2 domain; Phosphatidylinositol 3-/4-kinase, catalytic domain; Phosphatidylinositol 3-kinase Ras-binding (PI3K RBD) domain; Phosphatidylinositol 3-kinase, C2 domain; Phosphatidylinositol 3/4-kinase, conserved site; Phosphatidylinositol Kinase; Phosphoinositide 3-kinase, accessory (PIK) domain; Phox homologous domain; Protein kinase-like domain; Ubiquitin-related domain

Name of this entry: Pik3c2a, phosphatidylinositol 3-kinase, C2 domain containing, alpha polypeptide (Mus musculus).